Reaction: 3 S-adenosyl-L-homocysteine (MNXM1102167) + Diacylglyceryl-N,N,N-trimethylhomoserine (16:0/18:1(9Z)) (MNXM146545) = 3 S-adenosyl-L-methionine (MNXM1363767) + Diacylglycerolhomoserine (16:0/18:1(9Z)) (MNXM148218)
Not balanced or not checked.
Compounds:
- S-adenosyl-L-homocysteine (MNXM1102167; chebi:57856), C14H20N6O5S, charge 0, SMILES NC1=NC=NC2=C1N=CN2[C@@H]1O[C@H](CSCC[C@H]([NH3+])C(=O)[O-])[C@@H](O)[C@H]1O
- Diacylglyceryl-N,N,N-trimethylhomoserine (16:0/18:1(9Z)) (MNXM146545; biggM:dgts1601819Z)
- S-adenosyl-L-methionine (MNXM1363767; chebi:59789), C15H23N6O5S, charge 1, SMILES C[S+](CC[C@H]([NH3+])C(=O)[O-])C[C@H]1O[C@@H](N2C=NC3=C2N=CN=C3N)[C@H](O)[C@@H]1O
- Diacylglycerolhomoserine (16:0/18:1(9Z)) (MNXM148218; biggM:dghs1601819Z)

The same reaction in each source database:
- BiGG: 3 S-Adenosyl-L-homocysteine + 3 H+ + Diacylglyceryl-N,N,N-trimethylhomoserine (16:0/18:1(9Z)) = 3 S-Adenosyl-L-methionine + Diacylglycerolhomoserine (16:0/18:1(9Z))
- ModelSEED: 3 S-Adenosyl-L-methionine + diacylglycerolhomoserine (16:0/18:1(9Z)) = 3 S-Adenosyl-homocysteine + 3 H+ + diacylglyceryl-N,N,N-trimethylhomoserine (16:0/18:1(9Z))

Names: Betaine lipid synthase (trimethylase) (16:0/18:1(9Z)); betaine lipid synthase (trimethylase) (16:0/18:1(9Z)); R_TM1601819Z

Source identifiers: BiGG TM1601819Z, ModelSEED rxn35136
MetaNetX MNXR188906
